EIF2S1 (eukaryotic translation initiation factor 2 subunit alpha)
Homo sapiens, PhosphoSitePlus regulatory sites

Protein type: RNA-binding; Translation; Translation initiation
UniProt: P05198

Modified sites with a known effect (4):
- S49 phosphorylation: IEGMILLsELSRRRI | domain S1 | function: molecular association, regulation | process: translation, altered | protein binding: eIF2-beta (induced); PERK (induced) | PMID 16288713
- S52 phosphorylation: MILLSELsRRRIRSI | domain S1 | function: activity, induced; protein stabilization; molecular association, regulation; ubiquitination; activity, inhibited | process: carcinogenesis, induced; carcinogenesis, inhibited; cell motility, induced; cell growth, inhibited; apoptosis, induced; transcription, induced; translation, altered; autophagy, induced; RNA splicing, induced; cell growth, induced; apoptosis, inhibited; translation, induced; cell growth, altered; translation, inhibited | protein binding: eIF2-beta (induced); PERK (induced); CELF1 (induced) | PMID 11432733; 12370288; 16288713; 16717090; 16952278; 17553788; 17998206; 19114712; 19934253; 20660158; 25660019; 25759478; 26100016; 27409837; 28683312; 32054729; 32513922; 32843478; 33110236; 33168630; 33705388; 34244887; 34380029; 34426706; 34615996; 35035775; 35331268; 35354045; 35378132; 36226539; 36460969; 36480552; 36898579; 38272235; 38319231; 38329728; 7641700
- K141 acetylation: TAWVFDDkYKRPGYG | domain EIF_2_alpha | process: apoptosis, induced | PMID 27911441
- K143 acetylation: WVFDDKYkRPGYGAY | domain EIF_2_alpha | process: apoptosis, induced | PMID 27911441
